# methylammonium
Type: small molecule
Organism: Homo sapiens
Identifier: CHEBI:59338

Curated causal relations that act on it:
- MAPDA (N6-Methyl-AMP deaminase) up-regulates the quantity of methylammonium (small molecule) by chemical modification.
  Evidence (PMID 29884623; Homo sapiens): We show that Arabidopsis thaliana and human cells require an N6-mAMP deaminase (ADAL, renamed MAPDA) to catabolize N6-mAMP to inosine monophosphate in vivo by hydrolytically removing the aminomethyl group.
- N(6)-methyl-AMP(2-) (small molecule) up-regulates the quantity of methylammonium (small molecule) as its precursor.
  Evidence (PMID 29884623; Homo sapiens): We show that Arabidopsis thaliana and human cells require an N6-mAMP deaminase (ADAL, renamed MAPDA) to catabolize N6-mAMP to inosine monophosphate in vivo by hydrolytically removing the aminomethyl group.